Reaction: 2 O2 + gamma-Linolenic acid + Reduced acceptor <-> Unknown + H2O + Acceptor (SABIO-RK)

Homo sapiens: prostaglandin-endoperoxide synthase (EC 1.14.99.1), PTGS2 (P35354). Source: Divergent cyclooxygenase responses to fatty acid structure and peroxide level in fish and mammalian prostaglandin H synthases (PMID 16770009).
  - gamma-Linolenic acid + O2 + Reduced acceptor => Acceptor + H2O + Unknown; rate law Michaelis-Menten; recombinant; pH 7.2, 25 °C; concentration(gamma-Linolenic acid) 2e-06 to 0.00015 M, Km(gamma-Linolenic acid) 3.1e-06 ± 3e-07 M
Ovis aries: prostaglandin-endoperoxide synthase (EC 1.14.99.1), PTGS1 (P05979). Source: Divergent cyclooxygenase responses to fatty acid structure and peroxide level in fish and mammalian prostaglandin H synthases (PMID 16770009).
  - O2 + gamma-Linolenic acid + Reduced acceptor => Unknown + Acceptor + H2O; tissue seminal vesicle; rate law Michaelis-Menten; pH 7.2, 25 °C; concentration(gamma-Linolenic acid) 2e-06 to 0.00015 M, Km(gamma-Linolenic acid) 4.8e-06 ± 7e-07 M
Salvelinus fontinalis: prostaglandin-endoperoxide synthase (EC 1.14.99.1), PGS-1 (Q9PTN3). Source: Divergent cyclooxygenase responses to fatty acid structure and peroxide level in fish and mammalian prostaglandin H synthases (PMID 16770009).
  - Reduced acceptor + O2 + gamma-Linolenic acid => Unknown + Acceptor + H2O; rate law Michaelis-Menten; recombinant; pH 7.2, 25 °C; concentration(gamma-Linolenic acid) 2e-06 to 0.00015 M, Km(gamma-Linolenic acid) 0.000162 ± 6.4e-05 M
Salvelinus fontinalis: prostaglandin-endoperoxide synthase (EC 1.14.99.1), PGS-2 (Q9PW89). Source: Divergent cyclooxygenase responses to fatty acid structure and peroxide level in fish and mammalian prostaglandin H synthases (PMID 16770009).
  - gamma-Linolenic acid + Reduced acceptor + O2 => Acceptor + Unknown + H2O; rate law Michaelis-Menten; recombinant; pH 7.2, 25 °C; Km(gamma-Linolenic acid) 1.01e-05 ± 2.2e-06 M, concentration(gamma-Linolenic acid) 2e-06 to 0.00015 M